MNXR116383: RXN-10454.c

Reaction: (-)-Jasmonoyl-L-isoleucine (MNXM1370399) = H(+) (MNXM1) + L-isoleucine-(+)-7-isojasmonate (MNXM9351)
Mass and charge balanced.
Compounds:
- (-)-Jasmonoyl-L-isoleucine (MNXM1370399; chebi:81897), C18H29NO4, charge 0, SMILES CC/C=C\C[C@H]1C(=O)CC[C@@H]1CC(=O)N[C@H](C(=O)O)[C@@H](C)CC
- H(+) (MNXM1; mnx:PROTON), H, charge 1, SMILES [H+]
- L-isoleucine-(+)-7-isojasmonate (MNXM9351; chebi:136180), C18H28NO4, charge -1, SMILES CC/C=C\C[C@@H]1C(=O)CC[C@@H]1CC(=O)N[C@H](C(=O)[O-])[C@@H](C)CC

The same reaction in each source database:
- MetaCyc RXN-10454: (-)-jasmonoyl-L-isoleucine => (+)-7-epi-jasmonoyl-L-isoleucine
- ModelSEED rxn20927 (RXN-10454.c): (-)-Jasmonoyl-L-isoleucine = (+)-7-iso-JA-L-Ile
